Pathway figure: Schematic model for the ability of RTR-1 to induce cell cycle arrest and apoptosis
Paper: Active Monomer RTR-1 Derived from the Root of Rhodomyrtus tomentosa Induces Apoptosis in Gastric Carcinoma Cells by Inducing ER Stress and Inhibiting the STAT3 Signaling Pathway. Xiangqiang Zhang, et al. Cancer Manag Res. 2020;12:3117-3129. PMC7211317, F8
Possible Homo sapiens genes, matched automatically to the figure's text: STAT3, BAX, ATM
